Ankrah2021 - Genome scale metabolic model of Drosophila gut microbe Lactobacillus brevis (BioModels MODEL2002040005): Glutathione biosynthesis
Organism: Levilactobacillus brevis
2 reactions and 1 gene.

1. Gamma-glutamylcysteine synthetase (GLUCYS), EC 6.3.2.2
   ATP + L-Cysteine + L-Glutamate => ADP + gamma-L-Glutamyl-L-cysteine + H+ + Phosphate  (cytoplasm)
   Genes: LbDm2_0853 or LbDm2_0853

2. Glutathione synthetase (GTHS), EC 6.3.2.3
   ATP + gamma-L-Glutamyl-L-cysteine + Glycine => ADP + Reduced glutathione + H+ + Phosphate  (cytoplasm)
   Genes: LbDm2_0853